Fe-coproporphyrin III + H2O2 + H(+) = harderoheme III + CO2 + 2 H2O
Rhea reaction RHEA:57940

Left side:
- Fe-coproporphyrin III [Fe-coproporphyrin III(4−)]: CHEBI:68438; formula C36H32FeN4O8, charge -4; SMILES CC1=C(CCC(=O)[O-])C2=[N+]3C1=Cc1c(CCC(=O)[O-])c(C)c4n1[Fe-2]31n3c(c(C)c(CCC(=O)[O-])c3=CC3=[N+]1C(=C4)C(C)=C3CCC(=O)[O-])=C2
- H2O2 [hydrogen peroxide]: CHEBI:16240; formula H2O2, charge 0; SMILES OO
- H(+) [hydron]: CHEBI:15378; formula H, charge 1; SMILES [H+]
Right side:
- harderoheme III [harderoheme III(3−)]: CHEBI:142463; formula C35H31FeN4O6, charge -3; SMILES C=Cc1c(C)c2n3c1C=C1C(C)=C(CCC(=O)[O-])C4=[N+]1[Fe-2]31n3c(c(C)c(CCC(=O)[O-])c3=CC3=[N+]1C(=C2)C(C)=C3CCC(=O)[O-])=C4
- CO2 [carbon dioxide]: CHEBI:16526; formula CO2, charge 0; SMILES O=C=O
- 2 x H2O [water]: CHEBI:15377; formula H2O, charge 0; SMILES O
Reaction SMILES (left to right): CC1=C2/C=C3/C(C)=C(CCC(=O)[O-])C4=[N+]3[Fe-2]35N2C(=C1CCC(=O)[O-])/C=C1/C(C)=C(CCC(=O)[O-])C(=[N+]13)/C=C1/C(C)=C(CCC(=O)[O-])C(=C4)N15.[H]OO[H].[H+]>>C=CC1=C2/C=C3/C(C)=C(CCC(=O)[O-])C4=[N+]3[Fe-2]35N2C(=C1C)/C=C1/C(C)=C(CCC(=O)[O-])C(=[N+]13)C=C1C(CCC(=O)[O-])=C(C)/C(=C/4)N15.O=C=O.[H]O[H].[H]O[H]
Status: approved, chemically balanced.
Cross-references: MetaCyc RXN-19755
Comment: RHEA:57940 part of RHEA:56516

Enzymes curated in Swiss-Prot (58 proteins, 58 organisms):
- Geobacillus stearothermophilus (strain DSM 13240 / CIP 106956 / 10): chdC, Coproheme decarboxylase (A0A0K2H9D8; physiological direction left-to-right; experimental; PMID:27936663)
- Listeria monocytogenes serovar 1/2a (strain ATCC BAA-679 / EGD-e): chdC, Coproheme decarboxylase (Q8Y5F1; physiological direction left-to-right; experimental; PMID:31423350, PMID:27758026)
- Staphylococcus aureus (strain Newman): chdC, Coproheme decarboxylase (A6QEP0; physiological direction left-to-right; experimental; PMID:26083961, PMID:27936663)
- Bacillus anthracis: chdC, Coproheme decarboxylase (Q81JR3; physiological direction left-to-right; by sequence model)
- Bacillus anthracis (strain A0248): chdC, Coproheme decarboxylase (C3P2E9; physiological direction left-to-right; by sequence model)
- Bacillus anthracis (strain CDC 684 / NRRL 3495): chdC, Coproheme decarboxylase (C3LFR7; physiological direction left-to-right; by sequence model)
- Bacillus cereus (strain 03BB102): chdC, Coproheme decarboxylase (C1EQ58; physiological direction left-to-right; by sequence model)
- Bacillus cereus (strain AH187): chdC, Coproheme decarboxylase (B7HYE9; physiological direction left-to-right; by sequence model)
- Bacillus cereus (strain AH820): chdC, Coproheme decarboxylase (B7JHL3; physiological direction left-to-right; by sequence model)
- Bacillus cereus (strain ATCC 10987 / NRS 248): chdC, Coproheme decarboxylase (Q72X61; physiological direction left-to-right; by sequence model)
- Bacillus cereus (strain ATCC 14579 / DSM 31 / CCUG 7414 / JCM 2152 / NBRC 15305 / NCIMB 9373 / NCTC 2599 / NRRL B-3711): chdC, Coproheme decarboxylase (Q814N7; physiological direction left-to-right; by sequence model)
- Bacillus cereus (strain B4264): chdC, Coproheme decarboxylase (B7HG50; physiological direction left-to-right; by sequence model)
- Bacillus cereus (strain G9842): chdC, Coproheme decarboxylase (B7IRR8; physiological direction left-to-right; by sequence model)
- Bacillus cereus (strain Q1): chdC, Coproheme decarboxylase (B9IS21; physiological direction left-to-right; by sequence model)
- Bacillus cereus (strain ZK / E33L): chdC, Coproheme decarboxylase (Q630L2; physiological direction left-to-right; by sequence model)
- Bacillus cytotoxicus (strain DSM 22905 / CIP 110041 / 391-98 / NVH 391-98): chdC, Coproheme decarboxylase (A7GVD5; physiological direction left-to-right; by sequence model)
- Bacillus licheniformis (strain ATCC 14580 / DSM 13 / JCM 2505 / CCUG 7422 / NBRC 12200 / NCIMB 9375 / NCTC 10341 / NRRL NRS-1264 / Gibson 46): chdC, Coproheme decarboxylase (Q65DQ3; physiological direction left-to-right; by sequence model)
- Bacillus mycoides (strain KBAB4) (Bacillus weihenstephanensis): chdC, Coproheme decarboxylase (A9VSI0; physiological direction left-to-right; by sequence model)
- Bacillus subtilis (strain 168): chdC, Coproheme decarboxylase (P39645; physiological direction left-to-right; by sequence model)
- Bacillus thuringiensis (strain Al Hakam): chdC, Coproheme decarboxylase (A0RLH0; physiological direction left-to-right; by sequence model)
- Bacillus thuringiensis subsp. konkukian (strain 97-27): chdC, Coproheme decarboxylase (Q6HAP7; physiological direction left-to-right; by sequence model)
- Bacillus velezensis (strain DSM 23117 / BGSC 10A6 / LMG 26770 / FZB42) (Bacillus amyloliquefaciens subsp. plantarum): chdC, Coproheme decarboxylase (A7Z9Y9; physiological direction left-to-right; by sequence model)
- Cutibacterium acnes (strain DSM 16379 / KPA171202) (Propionibacterium acnes): PPA0308, Coproporphyrin-dependent heme b biosynthesis bifunctional protein (P0DTW0; physiological direction left-to-right; by similarity)
- Geobacillus kaustophilus (strain HTA426): chdC, Coproheme decarboxylase (Q5KUD5; physiological direction left-to-right; by sequence model)
- Geobacillus sp. (strain WCH70): chdC, Coproheme decarboxylase (C5D9S7; physiological direction left-to-right; by sequence model)
- Geobacillus thermodenitrificans (strain NG80-2): chdC, Coproheme decarboxylase (A4ITP5; physiological direction left-to-right; by sequence model)
- Halalkalibacterium halodurans (strain ATCC BAA-125 / DSM 18197 / FERM 7344 / JCM 9153 / C-125) (Bacillus halodurans): chdC, Coproheme decarboxylase (Q9K6A4; physiological direction left-to-right; by sequence model)
- Listeria innocua serovar 6a (strain ATCC BAA-680 / CLIP 11262): chdC, Coproheme decarboxylase (Q929Q6; physiological direction left-to-right; by sequence model)
- Listeria monocytogenes serotype 4a (strain HCC23): chdC, Coproheme decarboxylase (B8DH02; physiological direction left-to-right; by sequence model)
- Listeria monocytogenes serotype 4b (strain CLIP80459): chdC, Coproheme decarboxylase (C1KX66; physiological direction left-to-right; by sequence model)
- Listeria monocytogenes serotype 4b (strain F2365): chdC, Coproheme decarboxylase (Q71XQ0; physiological direction left-to-right; by sequence model)
- Listeria welshimeri serovar 6b (strain ATCC 35897 / DSM 20650 / CCUG 15529 / CIP 8149 / NCTC 11857 / SLCC 5334 / V8): chdC, Coproheme decarboxylase (A0AKL8; physiological direction left-to-right; by sequence model)
- Mycobacterium tuberculosis (strain ATCC 25618 / H37Rv): chdC, Coproheme decarboxylase (P9WL45; physiological direction left-to-right; by similarity)
- Mycobacterium tuberculosis (strain CDC 1551 / Oshkosh): chdC, Coproheme decarboxylase (P9WL44; physiological direction left-to-right; by sequence model)
- Mycolicibacterium smegmatis (strain ATCC 700084 / mc(2)155) (Mycobacterium smegmatis): chdC, Coproheme decarboxylase (A0QW25; physiological direction left-to-right; by sequence model)
- Oceanobacillus iheyensis (strain DSM 14371 / CIP 107618 / JCM 11309 / KCTC 3954 / HTE831): chdC, Coproheme decarboxylase (Q8EM37; physiological direction left-to-right; by sequence model)
- Shouchella clausii (strain KSM-K16) (Alkalihalobacillus clausii): chdC, Coproheme decarboxylase (Q5WB17; physiological direction left-to-right; by sequence model)
- Staphylococcus aureus (strain COL): chdC, Coproheme decarboxylase (Q5HI89; physiological direction left-to-right; by sequence model)
- Staphylococcus aureus (strain JH1): chdC, Coproheme decarboxylase (A6TZ65; physiological direction left-to-right; by sequence model)
- Staphylococcus aureus (strain JH9): chdC, Coproheme decarboxylase (A5IQE1; physiological direction left-to-right; by sequence model)
- Staphylococcus aureus (strain MRSA252): chdC, Coproheme decarboxylase (Q6GJ81; physiological direction left-to-right; by sequence model)
- Staphylococcus aureus (strain MSSA476): chdC, Coproheme decarboxylase (Q6GBP9; physiological direction left-to-right; by sequence model)
- Staphylococcus aureus (strain MW2): chdC, Coproheme decarboxylase (Q8NXW5; physiological direction left-to-right; by sequence model)
- Staphylococcus aureus (strain Mu3 / ATCC 700698): chdC, Coproheme decarboxylase (A7WZ30; physiological direction left-to-right; by sequence model)
- Staphylococcus aureus (strain Mu50 / ATCC 700699): chdC, Coproheme decarboxylase (Q99W24; physiological direction left-to-right; by sequence model)
- Staphylococcus aureus (strain N315): chdC, Coproheme decarboxylase (Q7A759; physiological direction left-to-right; by sequence model)
- Staphylococcus aureus (strain NCTC 8325 / PS 47): chdC, Coproheme decarboxylase (Q2G0J1; physiological direction left-to-right; by sequence model; PMID:25908396)
- Staphylococcus aureus (strain USA300 / TCH1516): chdC, Coproheme decarboxylase (A8YZT4; physiological direction left-to-right; by sequence model)
- Staphylococcus aureus (strain USA300): chdC, Coproheme decarboxylase (Q2FJ56; physiological direction left-to-right; by sequence model)
- Staphylococcus aureus (strain bovine RF122 / ET3-1): chdC, Coproheme decarboxylase (Q2YS77; physiological direction left-to-right; by sequence model)
- Staphylococcus carnosus (strain TM300): chdC, Coproheme decarboxylase (B9DKR5; physiological direction left-to-right; by sequence model)
- Staphylococcus epidermidis (strain ATCC 12228 / FDA PCI 1200): chdC, Coproheme decarboxylase (Q8CTQ2; physiological direction left-to-right; by sequence model)
- Staphylococcus epidermidis (strain ATCC 35984 / DSM 28319 / BCRC 17069 / CCUG 31568 / BM 3577 / RP62A): chdC, Coproheme decarboxylase (Q5HRF8; physiological direction left-to-right; by sequence model)
- Staphylococcus haemolyticus (strain JCSC1435): chdC, Coproheme decarboxylase (Q4L3R3; physiological direction left-to-right; by sequence model)
- Staphylococcus saprophyticus subsp. saprophyticus (strain ATCC 15305 / DSM 20229 / NCIMB 8711 / NCTC 7292 / S-41): chdC, Coproheme decarboxylase (Q49VE0; physiological direction left-to-right; by sequence model)
- Streptomyces coelicolor (strain ATCC BAA-471 / A3(2) / M145): chdC, Coproheme decarboxylase (O69830; physiological direction left-to-right; by sequence model)
- Thermus thermophilus (strain ATCC 27634 / DSM 579 / HB8): chdC, Coproheme decarboxylase (Q5SHL6; physiological direction left-to-right; by sequence model)
- Thermus thermophilus (strain ATCC BAA-163 / DSM 7039 / HB27): chdC, Coproheme decarboxylase (Q72HY0; physiological direction left-to-right; by sequence model)

Literature: PMID:25646457, PMID:27936663, PMID:27597779, PMID:27982566, PMID:26858461, PMID:20543190, PMID:25711532, PMID:26083961, PMID:27758026
